Automatic matches of the figure's words to Homo sapiens gene names (unchecked): CXCL13, BUB1, DLGAP5, TWIST1, CENPA, BIRC5, KRT17, CDK1, CDKN3, DKK1, ADCYAP1R1, KIF2C, IGF1, HSPA4, SFN, AURKB, MKI67, PBK, KIF23, NEK2, FABP4, PAPPA, CDT1, KIF15, LIF, CDC20, ADCYAP1, IGHM, TPX2, CDC6, SERPINA1, PLA2G2A, CGA, CDC25A, BUB1B, LGALS3, SELE, CDC25C, MCM10, INHBA, CCNB2, HMMR, TPSAB1, CENPE, IGKC, TPSB2, EREG, EXO1, CFTR, NUF2, CENPF
Automatic matches of the figure's words to Mus musculus gene names (unchecked): Cxcl13, Bub1, Dlgap5, Twist1, Cenpa, Birc5, Krt17, Cdk1, Cdkn3, Dkk1, Adcyap1r1, Kif2c, Igf1, Hspa4, Sfn, Aurkb, Mki67, Pbk, Kif23, Nek2, Fabp4, Pappa, Cdt1, Kif15, Lif, Cdc20, Adcyap1, Ighm, Tpx2, Cdc6, Pla2g2a, Cga, Cdc25a, Bub1b, Lgals3, Sele, Cdc25c, Igl, Mcm10, Inhba, Ccnb2, Hmmr, Tpsab1, Cenpe, Igkc, Tpsb2, Ereg, Exo1, Cftr, Nuf2, Cenpf

Caption: Developmental data alters disease mechanism prediction. (A) Pathway analysis identified a cluster of 31 genes, from among 159 genes significantly affected in BPD, which were related to IGF1. (B) Integrating normal human lung developmental data into the analysis, shifts CDK1 from a peripheral to a central node in this BPD-related pathway.
Paper: Systems biology approaches to identify developmental bases for lung diseases. Soumyaroop Bhattacharya, et al. Pediatr Res. 2013 Apr;73(4 0 2):514-522. PMC3615902, F3
Pathway figure: Developmental data alters disease mechanism prediction
